A KEGG ortholog group

[Functional classification]
- KEGG Orthology (KO) > Brite Hierarchies > Protein families: signaling and cellular processes > Secretion system
- Secretion system > Type IV secretion system > Conjugal transfer pilus assembly protein

This ortholog is conjugal transfer pilus assembly protein TraL.
KEGG ortholog K12068
Symbol: traL

[Cross-references]
- TC: 3.A.7.11.1

[References]
- Hamilton HL et al. Neisseria gonorrhoeae secretes chromosomal DNA via a novel type IV secretion system. Mol Microbiol 55:1704-21 (2005) doi:10.1111/j.1365-2958.2005.04521.x
